MNXR190394: Exchange of Hexanoate

Reaction: hexanoyl-CoA [side 1] = hexanoyl-CoA [side 2]
Mass and charge balanced. Transport between compartments.
Compounds:
- hexanoyl-CoA (MNXM1103616; chebi:62620), C27H42N7O17P3S, charge -4, SMILES CCCCCC(=O)SCCNC(=O)CCNC(=O)[C@H](O)C(C)(C)COP(=O)([O-])OP(=O)([O-])OC[C@H]1O[C@@H](N2C=NC3=C2N=CN=C3N)[C@H](O)[C@@H]1OP(=O)([O-])[O-]

The same reaction in each source database:
- BiGG EX_hxcoa_e (Exchange of Hexanoate): Hexanoyl-CoA (n-C6:0CoA) [model boundary] = Hexanoyl-CoA (n-C6:0CoA) [extracellular]
- BiGG HEXCOAACBP (Transport of Hexanoyl Coenzyme A (N-C6:0CoA) from Mitochondria into Cytosol): Hexanoyl-CoA (n-C6:0CoA) [cytosol] = Hexanoyl-CoA (n-C6:0CoA) [mitochondrion]
- BiGG HXCOAte (Transport of Hexanoate, Cytosol): Hexanoyl-CoA (n-C6:0CoA) [extracellular] = Hexanoyl-CoA (n-C6:0CoA) [cytosol]
- BiGG HXCOAtx (Transport of Hexanoate, Peroxisome): Hexanoyl-CoA (n-C6:0CoA) [cytosol] = Hexanoyl-CoA (n-C6:0CoA) [peroxisome]
- ModelSEED rxn31605 (R_IntracellularHexanoyl_CoA_transport_between_cytosol_and_peroxisome; R_IntracellularHexanoyl_CoA_transport; R_cx_Trasport_C05270): Hexanoyl-CoA [inside] = Hexanoyl-CoA [outside]
- ModelSEED rxn32081 (R_IntracellularHexanoyl_CoA_transport; TR_met876_c_p): Hexanoyl-CoA [inside] = Hexanoyl-CoA [outside]
- VMH HEXCOAACBP: Hexanoyl-CoA (n-C6:0CoA) [mitochondrion] => Hexanoyl-CoA (n-C6:0CoA) [cytosol]
- VMH HXCOAte: Hexanoyl-CoA (n-C6:0CoA) [cytosol] => Hexanoyl-CoA (n-C6:0CoA) [extracellular]
- VMH HXCOAtx: Hexanoyl-CoA (n-C6:0CoA) [peroxisome] => Hexanoyl-CoA (n-C6:0CoA) [cytosol]
